Organisms with evidence: Arthrobacter methylotrophus, Arthrobacter sulfonivorans, Halobacterium sp. NRC-1, Hyphomicrobium denitrificans WU-K217, Hyphomicrobium sp. EG, Hyphomicrobium sp. S, Hyphomicrobium sulfonivorans
Source: MetaCyc

Reactions in order:
1. dimethyl sulfoxide + NAD(P)H + H+ => dimethyl sulfide + H2O + NAD(P)+ (EC 1.8.1.M2)
   enzyme: dimethylsulfoxide reductase, gene not recorded (protein NADH-dependent dimethylsulfoxide reductase)

This is the pathway dimethyl sulfoxide degradation

Identifier: PWY-6050
Synonyms: DMSO degradation
Pathway class: Sulfur Compound Metabolism
Expected taxonomic range: Eukaryota; Bacteria; Archaea
References: PMID 14148434, 2546920, 15716436, 16233269, 12899636, 3767349, 900930, 414686

Summary:
dimethyl sulfoxide (DMSO) is naturally present in significant amounts (1-200 nM) in ocean surface waters, probably originating from marine phytoplankton [Andreae80]. In addition, DMSO is widely used in various industries since it dissolves many organic and inorganic substances. In Japan alone a total of 5000 tons of DMSO is produced per year for use in various industries. Much of the DMSO accumulates in wastewater, where it has toxic effects on many organisms [PMID 16233269].

DMSO-reducing capacity is widespread among aerobic and anaerobic bacteria, plants, and animals [PMID 14148434, 900930]. Some organisms, including Hyphomicrobium sp. S and Hyphomicrobium denitrificans WU-K217, are able to utilize DMSO aerobically as the sole source of carbon, by the use of an NADH-dependent dimethylsulfoxide reductase [PMID 16233269]. A similar organism, Hyphomicrobium sp. EG, could do the same using an NADPH-dependent enzyme [PMID 3767349].

Other organisms, such as Halobacterium sp. NRC-1 and Escherichia coli K-12, can not utilze DMSO as a carbon source, but are able to utilize it as as an alternative terminal electron acceptor (in the absence of nitrate), using the complex dimethyl sulfoxide reductase [PMID 414686, 2546920, 12899636, 15716436] (see formate to dimethyl sulfoxide electron transfer).
